CTP biosynthesis via de novo pathway in Prochlorococcus marinus (strain MIT 9211)

Class: Pyrimidine metabolism

Sub-pathway: CTP from UDP
Step 2 of 2: CTP synthase, gene pyrG (P9211_18211), UniProt A9BDD9, EC 6.3.4.2
  UTP + L-glutamine + ATP + H2O = CTP + L-glutamate + ADP + phosphate + 2 H(+) [RHEA:26426]
  L-glutamine + H2O = L-glutamate + NH4(+) [RHEA:15889]
  UTP + NH4(+) + ATP = CTP + ADP + phosphate + 2 H(+) [RHEA:16597]
  Regulation: Allosterically activated by GTP, when glutamine is the substrate; GTP has no effect on the reaction when ammonia is the substrate. The allosteric effector GTP functions by stabilizing the protein conformation that binds the tetrahedral intermediate(s) formed during glutamine hydrolysis. Inhibited by the product CTP, via allosteric rather than competitive inhibition.
  Evidence for the pathway: by sequence model
